Ortholog: microRNA 527
KEGG ortholog K17155
Symbol: MIR527

Functional classification:
* KEGG Orthology (KO) > Brite Hierarchies > Protein families: signaling and cellular processes > Exosome
* KEGG Orthology (KO) > Brite Hierarchies > RNA family > Non-coding RNAs
* Exosome > Exosomal RNA > Exosomal RNA of ovarian cancer cells
* Non-coding RNAs > Other eukaryotic RNA > Micro RNA

Genes in model organisms:
* Homo sapiens (human): MIR527

References:
* Kappelmann M et al. MicroRNA miR-125b controls melanoma progression by direct regulation of c-Jun protein expression. Oncogene 32:2984-91 (2013) PMID:22797068
* Rodriguez Calleja L et al. DeltaNp63alpha Silences a miRNA Program to Aberrantly Initiate a Wound-Healing Program That Promotes TGFbeta-Induced Metastasis. Cancer Res 76:3236-51 (2016) PMID:26988989
